CROT (carnitine O-octanoyltransferase)
Signalling relations curated in SPIKE. Organism: Homo sapiens.

- Interacts with: SPTBN1 [PMID 14743216]; TUBA3C [PMID 14743216]; EPPK1 [PMID 14743216]; CLTC [PMID 14743216]; EEF1A2 [PMID 14743216]; HSP90AB1 [PMID 14743216]; HSPA8 [PMID 14743216]; HSPA9 [PMID 14743216]; HSP90AA1 [PMID 14743216]; HSPA5 [PMID 14743216]; PRIM1 [PMID 14743216]; MAP2K1 [PMID 15169888]; RUVBL1 [PMID 14743216]; CROT [PMID 14743216]; CROT [PMID 14743216]; TUBB [PMID 14743216]; TNIP2 [PMID 14743216]; SNAP91 [PMID 14743216]; NFKB2 [PMID 14743216]; NFKB1 [PMID 14743216]